Type: peptide

Targets:
1. CCK1 receptor [CCKAR] (agonist, full agonist; pIC50 9.0; human; PMID 3410633)
2. CCK2 receptor [CCKBR] (agonist, full agonist; pIC50 9.0; human; PMID 3410633)

Ligand: [125I]DTyr-Gly-[(Nle28,31)CCK-26-33